iECIAI1_1343: Benzoate degradation
Organism: Escherichia coli IAI1
1 reaction and 1 gene.
The model file names no subsystems; reactions are grouped by the subsystem or pathway that their identifiers have in BiGG, VMH, KEGG or MetaCyc, so a group may be only a fragment of its pathway.

- CoA + 3-Oxoadipyl-CoA → Acetyl-CoA + Succinyl-CoA in the cytosol. 3-oxoadipyl-CoA thiolase (EC 2.3.1.16, 2.3.1.174), encoded by paaE.